GRK5: pathway-derived functional interactions
Reactome functional interaction network. Organism: Homo sapiens.

- GRK5 acts on [activation] SNCA.
- GRK5 acts on [catalysis, same complex, shared input] ADRB2, GNAQ.
- GRK5 acts on [catalysis] ADORA3, ADRA2B, ADRA2C, ADRB1, ADRB3, CHRM2, CHRM4, DRD2, DRD4, GNB1, GNB2, GNB3, GNB4, GNB5, GNG10, GNG11, GNG3, GNG4, GNG7, GNG8, GNGT2, GRM2, GRM3, GRM4, GRM6, GRM7, GRM8, HRH2, HTR1A, HTR1B, HTR1D, HTR1E, HTR1F, HTR4, HTR5A, HTR6, HTR7, OPRD1, OPRK1, OPRL1, OPRM1, SSTR1, SSTR2, SSTR3, SSTR4, SSTR5.
- GRK5 is acted on by [expression control] RAD21.
- GRK5 is functionally linked, without direction, to [same complex, shared input] GNA11, GNA14, GNA15.